pivaloylcarnitine
Rattus norvegicus, Comparative Toxicogenomics Database, MeSH C054040

Interactions in context:
- SLC22A5 protein results in increased uptake of pivaloylcarnitine (PMID 18762717)
